Dihydropteroate (cpd00683) in ModelSEED biochemistry

formula C14H13N6O3, charge -1, mass 313.0; SMILES Nc1nc2c(c(=O)[nH]1)N=C(CNc1ccc(C(=O)[O-])cc1)CN2; InChIKey WBFYVDCHGVNRBH-UHFFFAOYSA-M

Synonyms: 4-{[(2-amino-4-oxo-3,4,7,8-tetrahydropteridin-6-yl)methyl]amino}benzoate; 7,8-Dihydropteroate; 7,8-dihydropteroate; H2Pte; dihydropterate

KEGG C00921; MetaCyc 7-8-DIHYDROPTEROATE; ChEBI 17839; BiGG dhpt

Formed in:
- ABEE + 6-hydroxymethyl dihydropterin <=> H2O + Dihydropteroate (rxn02200, EC 2.5.1.15)
- ABEE + 2-Amino-4-hydroxy-6-hydroxymethyl-7-8-dihydropteridinediphosphate => PPi + Dihydropteroate (rxn02201, EC 2.5.1.15)
- Dihydropteroate [inside] <=> Dihydropteroate [outside] (rxn09768)
- ABEE + (2-amino-4-hydroxy-7,8-dihydropteridin-6-yl)methyl-trihydrogen-diphosphate <=> PPi + Dihydropteroate (rxn12954)
- ABEE + 2-amino-6-(hydroxymethyl)-7,8-dihydropteridin-4-ol <=> H2O + Dihydropteroate (rxn12955)
- ABEE + Dihydropterin-CH2OH-Pyrophosphate <=> PPi + Dihydropteroate (rxn33974, EC 2.5.1.15)
- NAD + tetrahydropteroate <=> NADH + H+ + Dihydropteroate (rxn52149)
Consumed in:
- ATP + L-Glutamate + Dihydropteroate <=> ADP + Phosphate + H+ + Dihydrofolate (rxn01603, EC 6.3.2.12, 6.3.2.17)
- Dihydropteroate + FADH2 => FAD + tetrahydropteroate (rxn57873)